Reaction: ADP + Sucrose <-> D-Fructose + ADP alpha-D-glucoside (SABIO-RK)

Acer pseudoplatanus: sucrose synthase (EC 2.4.1.13). Source: ADPG formation by the ADP-specific cleavage of sucrose-reassessment of sucrose synthase (PMID 1834479).
  Sucrose + ADP => D-Fructose + ADP alpha-D-glucoside; tissue protoplast; rate law Michaelis-Menten; pH 7, 25 °C; Km(ADP) 1.68e-05 ± 4.4e-06 M, concentration(ADP) 2e-06 to 0.0006 M, concentration(Sucrose) 0.05 M
  Sucrose + ADP => ADP alpha-D-glucoside + D-Fructose; tissue protoplast; rate law Hill Cooperativity; pH 7, 25 °C; Vmax 2.45e-06 ± 2.683e-07 katal g^-1, concentration(Sucrose) 0.002 to 0.1 M, S_half(Sucrose) 0.024 M, Hill coefficient(Sucrose) 2, concentration(ADP) 0.0003 M
  Sucrose + ADP => D-Fructose + ADP alpha-D-glucoside; tissue protoplast; inhibited by Tromethamine
Anabaena sp.: sucrose synthase (EC 2.4.1.13), Q9ZEV2. Source: Sucrose metabolism in cyanobacteria: sucrose synthase from Anabaena sp. strain PCC 7119 is remarkably different from the plant enzymes with respect to substrate affinity and amino-terminal sequence (PMID 10592030).
  ADP alpha-D-glucoside + D-Fructose => ADP + Sucrose; activated by Mg2+; pH 7.5, 30 °C; Activation constant(Mg2+) 0.0011 ± 0.0003 M, concentration(Mg2+) 0.02 M, concentration(ADP alpha-D-glucoside) 0.01 M, concentration(D-Fructose) 0.1 M
  D-Fructose + ADP alpha-D-glucoside => ADP + Sucrose; activated by Mn2+; pH 7.5, 30 °C; Activation constant(Mn2+) 0.0028 ± 0.0005 M, concentration(D-Fructose) 0.1 M, concentration(ADP alpha-D-glucoside) 0.01 M
  D-Fructose + ADP alpha-D-glucoside => Sucrose + ADP; pH 7.5, 30 °C; concentration(ADP alpha-D-glucoside) 0.01 M, concentration(D-Fructose) 0 to 0.1 M, Km(D-Fructose) 0.0042 M, Vmax 1.1e-06 katal l^-1, Vmax/Km(D-Fructose) 0.00026 katal mol^-1
  D-Fructose + ADP alpha-D-glucoside => Sucrose + ADP; pH 7.5, 30 °C; concentration(ADP alpha-D-glucoside) 0 to 0.01 M, Vmax/Km(ADP alpha-D-glucoside) 0.00077 katal mol^-1, Km(ADP alpha-D-glucoside) 0.0013 M, Vmax 1e-06 katal l^-1, concentration(D-Fructose) 0.01 M
  ADP + Sucrose => ADP alpha-D-glucoside + D-Fructose; pH 6.5, 30 °C; Km(Sucrose) 0.305 M, Vmax/Km(Sucrose) 1.5e-05 katal mol^-1, Vmax 4.7e-06 katal l^-1, concentration(ADP) 0.005 M, concentration(Sucrose) 0 to 0.6 M
  ADP + Sucrose => D-Fructose + ADP alpha-D-glucoside; pH 6.5, 30 °C; Vmax 4.9e-06 katal l^-1, Km(ADP) 0.00115 M, concentration(Sucrose) 0.6 M, Vmax/Km(ADP) 0.00426 katal mol^-1, concentration(ADP) 0 to 0.005 M
Hordeum vulgare: sucrose synthase (EC 2.4.1.13), SS2 (P31923). Source: Sucrose synthase catalyzes the de novo production of ADPglucose linked to starch biosynthesis in heterotrophic tissues of plants (PMID 12773636).
  Sucrose + ADP => ADP alpha-D-glucoside + D-Fructose; tissue endosperm; rate law Michaelis-Menten; pH 7, 37 °C; concentration(ADP) 0.002 M, Vmax 0.003167 mol s^-1 g^-1, Km(Sucrose) 0.21 M, concentration(Sucrose) 0 to 1 M
  ADP + Sucrose => ADP alpha-D-glucoside + D-Fructose; tissue endosperm; rate law Michaelis-Menten; pH 7, 37 °C; concentration(Sucrose) 1 M, Km(ADP) 0.00015 M, Vmax 0.003167 mol s^-1 g^-1, concentration(ADP) 0 to 0.002 M
Oryza sativa: sucrose synthase (EC 2.4.1.13).
  Sucrose + ADP => ADP alpha-D-glucoside + D-Fructose; rate law Michaelis-Menten; pH 7.4, 37 °C; concentration(Sucrose) 0.05 M, Keq 1.6, Km(ADP) 0.0015 M, concentration(ADP) 0 to 0.0125 M
Oryza sativa: sucrose synthase (EC 2.4.1.13), SUS1 (P31924). Source: Enzymic mechanism of starch stynthesis in ripening rice grains. VII. Purification and enzymic properties of sucrose synthetase (PMID 4718788).
  D-Fructose + ADP alpha-D-glucoside => ADP + Sucrose; tissue seed; rate law Michaelis-Menten; pH 8, 37 °C; Km(ADP alpha-D-glucoside) 0.0038 M, concentration(D-Fructose) 0.07 M, concentration(ADP alpha-D-glucoside) 0 to 0.045 M, Vmax 0.0002217 mol s^-1 g^-1
  ADP alpha-D-glucoside + D-Fructose => Sucrose + ADP; tissue seed; rate law Michaelis-Menten; pH 8, 37 °C; concentration(ADP alpha-D-glucoside) 0.045 M, Km(D-Fructose) 0.04 M, Vmax 0.0002567 mol s^-1 g^-1, concentration(D-Fructose) 0 to 0.07 M
  Sucrose + ADP => ADP alpha-D-glucoside + D-Fructose; tissue seed; rate law Hill Cooperativity; pH 6, 37 °C; Hill coefficient(Sucrose) 1.6, concentration(unknown compound) 0.019 to 0.076 mg/ml, S_half(Sucrose) 0.4 M, concentration(Sucrose) 0.03 to 0.6 M, concentration(ADP) 0.0047 M
  Sucrose + ADP => ADP alpha-D-glucoside + D-Fructose; tissue seed; rate law Michaelis-Menten; pH 6, 37 °C; concentration(ADP) 0.0005 to 0.015 M, Km(ADP) 0.0033 M, concentration(Sucrose) 0.6 M, concentration(unknown compound) 0.019 to 0.076 mg/ml
Phaseolus aureus: sucrose synthase (EC 2.4.1.13), SS1 (Q01390). Source: The purification and properties of sucrose synthetase from etiolated Phaseolus aureus seedlings (PMID 4624446).
  Sucrose + ADP => D-Fructose + ADP alpha-D-glucoside; tissue seedling; rate law Michaelis-Menten; pH 7.5, 25 °C; Km(Sucrose) 0.029 M, concentration(Sucrose) 0 to 0.2 M
  Sucrose + ADP => D-Fructose + ADP alpha-D-glucoside; tissue seedling; rate law Michaelis-Menten; pH 7.5, 25 °C; Km(Sucrose) 0.00019 M
Pyrus pyrifolia: sucrose synthase (EC 2.4.1.13).
  ADP alpha-D-glucoside + D-Fructose => Sucrose + ADP; rate law Michaelis-Menten; pH 8, 30 °C; Vmax 3.25e-05 ± 6.5e-06 mol s^-1 g^-1, concentration(ADP alpha-D-glucoside) 0 to 0.002 M, Km(ADP alpha-D-glucoside) 0.00017 ± 1e-05 M, concentration(D-Fructose) 0.05 M
  ADP + Sucrose => ADP alpha-D-glucoside + D-Fructose; rate law Michaelis-Menten; pH 7, 30 °C; concentration(ADP) 0 to 0.005 M, Km(ADP) 0.00011 ± 1.3e-05 M, Vmax 4.75e-05 ± 3e-06 mol s^-1 g^-1, concentration(Sucrose) 0.2 M
  ADP + Sucrose => D-Fructose + ADP alpha-D-glucoside; rate law Michaelis-Menten; pH 7, 30 °C; Km(ADP) 0.00194 ± 3.7e-05 M, concentration(ADP) 0 to 0.005 M, Vmax 1.367e-05 ± 1.167e-06 mol s^-1 g^-1, concentration(Sucrose) 0.2 M
Pyrus pyrifolia: sucrose synthase (EC 2.4.1.13), PypSUS1 (Q9FRX3). Source: Purification and characterization of two sucrose synthase isoforms from Japanese pear fruit (PMID 10845453).
  D-Fructose + ADP alpha-D-glucoside => ADP + Sucrose; tissue fruit; rate law Michaelis-Menten; pH 8, 30 °C; concentration(ADP alpha-D-glucoside) 0 to 0.002 M, concentration(D-Fructose) 0.05 M, Vmax 2.633e-05 ± 5.5e-06 mol s^-1 g^-1, Km(ADP alpha-D-glucoside) 0.00078 ± 9.6e-05 M
Solanum tuberosum: sucrose synthase (EC 2.4.1.13), sus4 (Q7Y078). Source: Sucrose synthase catalyzes the de novo production of ADPglucose linked to starch biosynthesis in heterotrophic tissues of plants (PMID 12773636).
  Sucrose + ADP => D-Fructose + ADP alpha-D-glucoside; tissue tuber; rate law Michaelis-Menten; recombinant; pH 7, 37 °C; concentration(Sucrose) 1 M, Km(ADP) 0.0003 M, concentration(ADP) 0 to 0.002 M, Vmax 0.001083 mol s^-1 g^-1
  Sucrose + ADP => D-Fructose + ADP alpha-D-glucoside; tissue tuber; rate law Michaelis-Menten; recombinant; pH 7, 37 °C; concentration(Sucrose) 0 to 1 M, Km(Sucrose) 0.22 M, Vmax 0.001083 mol s^-1 g^-1, concentration(ADP) 0.002 M
Spinacia oleracea: sucrose synthase (EC 2.4.1.13). Source: ADPG formation by the ADP-specific cleavage of sucrose-reassessment of sucrose synthase (PMID 1834479).
  Sucrose + ADP => D-Fructose + ADP alpha-D-glucoside; tissue leaf; rate law Michaelis-Menten; pH 7, 25 °C; concentration(ADP) 2e-06 to 0.0006 M, Km(ADP) 5.3e-06 ± 2.3e-06 M, concentration(Sucrose) 0.05 M
  Sucrose + ADP => ADP alpha-D-glucoside + D-Fructose; tissue leaf; inhibited by Tromethamine